Relations of Homo sapiens KRTAP22-1 in Comparative Toxicogenomics Database, through Pathway Commons

KRTAP22-1 is affected by aflatoxin B1 [PMID 27153756]; bisphenol A [PMID 31601247]; cyclosporin A [PMID 27989131]; fulvestrant [PMID 31601247]; valproic acid [PMID 29154799].